Reaction: a tetrahydrofolate + (+)-sesamin = a 5,10-methylenetetrahydrofolate + (+)-sesamin monocatechol
Not balanced or not checked.
Compounds:
- a tetrahydrofolate (MNXM13027; metacycM:THF-GLU-N), C19H21N7O5*, charge -1, SMILES [*]C(=O)CC[C@H](NC(=O)C1=CC=C(NC[C@H]2CNC3=C(N2)C(=O)NC(N)=N3)C=C1)C(=O)[O-]
- (+)-sesamin (MNXM725948; chebi:66470), C20H18O6, charge 0, SMILES C1=CC2=C(C=C1[C@H]1OC[C@H]3[C@@H]1CO[C@@H]3C1=CC3=C(C=C1)OCO3)OCO2
- a 5,10-methylenetetrahydrofolate (MNXM162297; metacycM:METHYLENE-THF-GLU-N), C20H21N7O5*, charge -1, SMILES [*]C(=O)CC[C@H](NC(=O)C1=CC=C(N2C[C@H]3CNC4=C(C(=O)NC(N)=N4)N3C2)C=C1)C(=O)[O-]
- (+)-sesamin monocatechol (MNXM169452; chebi:136542), C19H18O6, charge 0, SMILES OC1=CC=C([C@H]2OC[C@H]3[C@@H]2CO[C@@H]3C2=CC=C3OCOC3=C2)C=C1O

The same reaction in each source database:
- MetaCyc: (+)-sesamin + a tetrahydrofolate => (+)-demethylpiperitol + a 5,10-methylenetetrahydrofolate

Names: sesamin methylene transferase
EC numbers: 2.1.5.1 (sesamin methylene transferase)
Source identifiers: MetaCyc RXN-18465
MetaNetX MNXR163948
